# N,N-Dihydroxy-L-aspartate <=> (2S)-2-Nitrosobutanedioate + H2O
KEGG reaction R12910

Equation:
N,N-Dihydroxy-L-aspartate <=> (2S)-2-Nitrosobutanedioate + H2O

Compounds:
H2O (C00001, H2O)
N,N-Dihydroxy-L-aspartate (C22333, C4H7NO6)
(2S)-2-Nitrosobutanedioate (C22334, C4H5NO5)

Enzymes:
L-aspartate N-monooxygenase (nitrosuccinate-forming) (EC 1.14.13.248)

Comment:
the third step of four-step reaction (see R12907, R12908+R12909+R12910+R12911)
spontaneous

Cross-references:
RHEA: 69035
